MNXR168740: reaction in the MetaNetX namespace

Reaction: (9Z)-hexadecenoyl-CoA (MNXM1364251) + 1,2-dihexadecanoyl-sn-glycerol (MNXM3132) = CoA (MNXM727276) + 1,2-dihexadecanoyl-3-(9Z-hexadecenoyl)-sn-glycerol (MNXM734200)
Mass and charge balanced.
Compounds:
- (9Z)-hexadecenoyl-CoA (MNXM1364251; chebi:61540), C37H60N7O17P3S, charge -4, SMILES CCCCCC/C=C\CCCCCCCC(=O)SCCNC(=O)CCNC(=O)[C@H](O)C(C)(C)COP(=O)([O-])OP(=O)([O-])OC[C@H]1O[C@@H](N2C=NC3=C2N=CN=C3N)[C@H](O)[C@@H]1OP(=O)([O-])[O-]
- 1,2-dihexadecanoyl-sn-glycerol (MNXM3132; chebi:82929), C35H68O5, charge 0, SMILES CCCCCCCCCCCCCCCC(=O)OC[C@H](CO)OC(=O)CCCCCCCCCCCCCCC
- CoA (MNXM727276; chebi:57287), C21H32N7O16P3S, charge -4, SMILES CC(C)(COP(=O)([O-])OP(=O)([O-])OC[C@H]1O[C@@H](N2C=NC3=C2N=CN=C3N)[C@H](O)[C@@H]1OP(=O)([O-])[O-])[C@@H](O)C(=O)NCCC(=O)NCCS
- 1,2-dihexadecanoyl-3-(9Z-hexadecenoyl)-sn-glycerol (MNXM734200; chebi:85427), C51H96O6, charge 0, SMILES CCCCCC/C=C\CCCCCCCC(=O)OC[C@@H](COC(=O)CCCCCCCCCCCCCCC)OC(=O)CCCCCCCCCCCCCCC

The same reaction in each source database:
- Rhea 45788: 1,2-dihexadecanoyl-sn-glycerol + (9Z)-hexadecenoyl-CoA = 1,2-dihexadecanoyl-3-(9Z-hexadecenoyl)-sn-glycerol + CoA
